Vmn1r15 (MGI:MGI:2148527)
Organism: Mus musculus
Type: Gene Ontology causal activity model

Annotated activities:
- Vmn1r15 acts causally upstream of or within sensory perception of chemical stimulus [PMID 11116090]
- Vmn1r15 has signaling receptor activity [PMID 11116090]